# ELF1 (E74 like ETS transcription factor 1)

Organism: Homo sapiens
Source: OmniPath curated transcription factor targets

Targets, with the resources that list them (401):
- AATF: ENCODE-proximal
- ACAD10: ENCODE-proximal
- ACBD5 (acyl-CoA binding domain containing 5): ENCODE-proximal
- ADPGK: ENCODE-proximal
- ADPRHL1: ENCODE-proximal
- AIDA: ENCODE-proximal
- AP1S2: ENCODE-proximal
- AP4E1 (adaptor related protein complex 4 subunit epsilon 1): ENCODE-proximal
- AP5Z1 (adaptor related protein complex 5 subunit zeta 1): ENCODE-proximal
- ARB2A: ENCODE-proximal
- ARHGAP1: ENCODE-proximal
- ARHGEF1: DoRothEA, ENCODE-proximal, ReMap
- ARHGEF18: ENCODE-proximal
- ARK2N: ENCODE-proximal
- ARL16: ENCODE-proximal
- ARPC1A: ENCODE-proximal
- ARPC3: ENCODE-proximal
- ASPSCR1: DoRothEA, ENCODE-proximal, HOCOMOCO, JASPAR, ReMap
- ATG4C: ENCODE-proximal
- ATP6V0D1: ENCODE-proximal
- ATP6V1H: ENCODE-proximal
- ATR: ENCODE-proximal
- AURKA: ENCODE-proximal
- AURKAIP1: ENCODE-proximal
- B3GALT4: ENCODE-proximal
- B3GALT6: ENCODE-proximal
- BLOC1S3: ENCODE-proximal
- BLOC1S5: ENCODE-proximal
- BRAP: ENCODE-proximal
- BRCA2: CollecTRI, DoRothEA, ENCODE-proximal, ExTRI, FANTOM4, JASPAR, NTNU.Curated, TRRUST; PMID 10557089, 18990703
- BRMS1: ENCODE-proximal
- BROX: ENCODE-proximal
- C11orf71: ENCODE-proximal
- C19orf53: ENCODE-proximal
- C6orf47: ENCODE-proximal
- C6orf89: ENCODE-proximal
- C9orf78: ENCODE-proximal
- CAP1: ENCODE-proximal
- CARS1: ENCODE-proximal
- CASC2: ENCODE-proximal
- CATSPERG: ENCODE-proximal
- CCAR2: ENCODE-proximal
- CCDC116: ENCODE-proximal
- CCDC137: ENCODE-proximal
- CCDC174 (coiled-coil domain containing 174): ENCODE-proximal
- CCNDBP1: ENCODE-proximal
- CCNL2: ENCODE-proximal
- CD2BP2: ENCODE-proximal
- CD63: ENCODE-proximal
- CD68: CollecTRI, DoRothEA, ExTRI, GEREDB, PAZAR, SIGNOR, TRRUST; PMID 12676954
- CDC45: ENCODE-proximal
- CDCA5: ENCODE-proximal
- CDIN1: ENCODE-proximal
- CDK11A: ENCODE-proximal
- CDK11B: ENCODE-proximal
- CENPQ: ENCODE-proximal
- CFAP410: ENCODE-proximal
- CHCHD5: ENCODE-proximal
- CHFR: ENCODE-proximal
- CHMP1A: ENCODE-proximal
- CHMP1B: ENCODE-proximal
- CHMP2A: ENCODE-proximal
- CHMP4B: ENCODE-proximal
- CIAO3: ENCODE-proximal
- CIAPIN1: ENCODE-proximal
- CLN3: ENCODE-proximal
- CLPTM1L: ENCODE-proximal
- COPE: ENCODE-proximal
- COQ10B (coenzyme Q10B): ENCODE-proximal
- COQ9: ENCODE-proximal
- COX7C: ENCODE-proximal
- CPSF7: ENCODE-proximal
- CRKL: ENCODE-proximal
- CRTC2: ENCODE-proximal
- CSNK2B: ENCODE-proximal
- CSTF1: ENCODE-proximal
- CTDP1: ENCODE-proximal
- CTU1: ENCODE-proximal
- CUL9: ENCODE-proximal
- CWC25: ENCODE-proximal
- CYB561D1: ENCODE-proximal
- CYB561D2: ENCODE-proximal
- CYB5R4: ENCODE-proximal
- CYBB: CollecTRI, DoRothEA, TRRUST; PMID 10233904
- CYBC1: ENCODE-proximal
- DCAKD: ENCODE-proximal
- DCLRE1C: ENCODE-proximal
- DCPH1: ENCODE-proximal
- DDIT3: ENCODE-proximal
- DDOST: ENCODE-proximal
- DDX23: ENCODE-proximal
- DDX49: ENCODE-proximal
- DIAPH1: ENCODE-proximal
- DIDO1: DoRothEA, ENCODE-proximal, ReMap
- DNAJA3: ENCODE-proximal
- DNAJB6: DoRothEA, ENCODE-proximal, ReMap
- DNAJC14: ENCODE-proximal
- DNLZ (DNL-type zinc finger): ENCODE-proximal
- DNTTIP1: ENCODE-proximal
- DOCK4: ENCODE-proximal
- DPH3: ENCODE-proximal
- DPP9: DoRothEA, ENCODE-proximal, HOCOMOCO, JASPAR, ReMap
- DR1: ENCODE-proximal
- DYNLRB2: ENCODE-proximal
- DYNLT2: ENCODE-proximal
- EDEM2: ENCODE-proximal
- EDEM3: ENCODE-proximal
- EIF1B: ENCODE-proximal
- EIF2B1 (eukaryotic translation initiation factor 2B subunit alpha): ENCODE-proximal
- EIF3D: ENCODE-proximal
- EMC3: ENCODE-proximal
- EMC7: ENCODE-proximal
- ERBB2: CollecTRI, DoRothEA, ExTRI, TRRUST; PMID 11175365, 7914192
- ERCC5: ENCODE-proximal
- ERMARD: ENCODE-proximal
- ERP44: ENCODE-proximal
- ERV3-1: ENCODE-proximal
- EXOC2: ENCODE-proximal
- EXOC8: ENCODE-proximal
- FADD: ENCODE-proximal
- FANCD2: ENCODE-proximal
- FBXL8: ENCODE-proximal
- FBXO31: ENCODE-proximal
- FBXO32 (F-box protein 32): ENCODE-proximal
- FBXO46: ENCODE-proximal
- FBXW2: ENCODE-proximal
- FCER1A: CollecTRI, DoRothEA, SIGNOR, TRRUST; PMID 11971001
- FICD: ENCODE-proximal
- FLI1: CollecTRI, DoRothEA, ExTRI, NTNU.Curated, TRRUST; PMID 17606295, 19829305
- FRG1: ENCODE-proximal
- FSAF1: ENCODE-proximal
- GALE: ENCODE-proximal
- GAPVD1: ENCODE-proximal
- GARS1: ENCODE-proximal
- GATAD2A: DoRothEA, ENCODE-proximal, JASPAR, ReMap
- GCC1: ENCODE-proximal
- GID8: ENCODE-proximal
- GNPAT: ENCODE-proximal
- GNPTG: ENCODE-proximal
- GOLGA1: ENCODE-proximal
- GPS2: ENCODE-proximal
- GSPT1: ENCODE-proximal
- GTF2H1: ENCODE-proximal
- GTF2H3: ENCODE-proximal
- GTSE1: ENCODE-proximal
- HAUS8: ENCODE-proximal
- HGS: ENCODE-proximal
- HIPK1: ENCODE-proximal
- HPS1: ENCODE-proximal
- HPS5: ENCODE-proximal
- IFT46: ENCODE-proximal
- IMP4: ENCODE-proximal
- ING4: ENCODE-proximal
- INO80B: ENCODE-proximal
- INO80C: ENCODE-proximal
- INVS: ENCODE-proximal
- IPPK: ENCODE-proximal
- KCTD13: ENCODE-proximal
- KICS2 (KICSTOR subunit 2): ENCODE-proximal
- KIF14 (kinesin family member 14): ENCODE-proximal
- KIF9: ENCODE-proximal
- KLHL18: ENCODE-proximal
- KTI12 (KTI12 chromatin associated homolog): ENCODE-proximal
- KYAT1: ENCODE-proximal
- LAS1L: ENCODE-proximal
- LDAH: ENCODE-proximal
- LEMD2: ENCODE-proximal
- LHPP: DoRothEA, ENCODE-proximal, ReMap
- LLPH: ENCODE-proximal
- LMAN2: ENCODE-proximal
- LRIF1: ENCODE-proximal
- LRRC59: ENCODE-proximal
- LRRC8A: ENCODE-proximal
- LTN1 (listerin E3 ubiquitin protein ligase 1): ENCODE-proximal
- LTO1: ENCODE-proximal
- LYPLA2: ENCODE-proximal
- LYSMD1: ENCODE-proximal
- MAN2B2: ENCODE-proximal
- MAP1LC3B: ARACNe-GTEx, DoRothEA, ENCODE-proximal, ReMap
- MDH2: ENCODE-proximal
- MED10: ENCODE-proximal
- MED15: DoRothEA, ENCODE-proximal, JASPAR, ReMap
- MEIS1: CollecTRI, DoRothEA, ExTRI, GEREDB, HOCOMOCO, JASPAR, NTNU.Curated, TRRUST; PMID 20600580
- MICU2 (mitochondrial calcium uptake 2): ENCODE-proximal
- MIEN1: ENCODE-proximal
- MIPEP: ENCODE-proximal
- MMUT: ENCODE-proximal
- MON1B: ENCODE-proximal
- MON2: ENCODE-proximal
- MRM1: ENCODE-proximal
- MRPL18: ENCODE-proximal
- MRPL24: ENCODE-proximal
- MRPL40: ENCODE-proximal
- MRPL44: ENCODE-proximal
- MRPS18B: ENCODE-proximal
- MTCH1: ENCODE-proximal
- MTFR2: ENCODE-proximal
- MTIF2: ENCODE-proximal
- MTMR9: ENCODE-proximal
- MYL12B (myosin light chain 12B): ENCODE-proximal
- MYO19: ENCODE-proximal
- MYO9B: DoRothEA, ENCODE-proximal, HOCOMOCO, JASPAR, ReMap
- NAA60: DoRothEA, ENCODE-proximal, ReMap
- NARS1: ENCODE-proximal
- NCBP2: ENCODE-proximal
- NDC1: ENCODE-proximal
- NDUFA13: ENCODE-proximal
- NDUFAF8: ENCODE-proximal
- NELFE: ENCODE-proximal
- NMT1: ENCODE-proximal
- NOB1 (NIN1 (RPN12) binding protein 1 homolog): ENCODE-proximal
- NOL10: ENCODE-proximal
- NPRL2: ENCODE-proximal
- NSUN5: ENCODE-proximal
- NTAN1: ENCODE-proximal
- NTAQ1: ENCODE-proximal
- NUDCD3: ENCODE-proximal
- NUDT13: ENCODE-proximal
- NUDT18: ENCODE-proximal
- NUP214: ENCODE-proximal
- OPA1: ENCODE-proximal
- OXLD1: ENCODE-proximal
- OXNAD1: ENCODE-proximal
- PARN: ENCODE-proximal
- PCED1A: ENCODE-proximal
- PCM1: ENCODE-proximal
- PCOTH: ENCODE-proximal
- PDCD6: ENCODE-proximal
- PDPK1: ENCODE-proximal
- PGBD4: ENCODE-proximal
- PGS1 (phosphatidylglycerophosphate synthase 1): ENCODE-proximal
- PI4KA: ENCODE-proximal
- PIGB: ENCODE-proximal
- PIGC: ENCODE-proximal
- PIGO: ENCODE-proximal
- PIGW: ENCODE-proximal
- PIP4K2C (phosphatidylinositol-5-phosphate 4-kinase type 2 gamma): ENCODE-proximal
- PMM2: ENCODE-proximal
- POLR2M: ENCODE-proximal
- POP4: ENCODE-proximal
- PPIL2: ENCODE-proximal
- PPP1R11 (protein phosphatase 1 regulatory inhibitor subunit 11): ENCODE-proximal
- PPP1R15B (protein phosphatase 1 regulatory subunit 15B): ENCODE-proximal
- PPP1R21: ENCODE-proximal
- PPP4R3B: ENCODE-proximal
- PRAME: ENCODE-proximal
- PRKDC: ENCODE-proximal
- PSMF1: ENCODE-proximal
- PTPN11: ENCODE-proximal
- PTRH1: ENCODE-proximal
- PUS1: ENCODE-proximal
- PYGO2: CollecTRI, DoRothEA, ExTRI, HTRI, HTRIdb, NTNU.Curated; PMID 18314487, 23284001
- RAB4B: ENCODE-proximal
- RABEPK: ENCODE-proximal
- RAD50: ENCODE-proximal
- RAD51D: ENCODE-proximal
- RANBP1: ENCODE-proximal
- RBM34: ENCODE-proximal
- RBM45: ENCODE-proximal
- RBM7: ENCODE-proximal
- RBSN: ENCODE-proximal
- RMC1: ENCODE-proximal
- RMND1: ENCODE-proximal
- RPL18 (ribosomal protein L18): ENCODE-proximal
- RPL27: ENCODE-proximal
- RPL29 (ribosomal protein L29): ENCODE-proximal
- RPL32: ENCODE-proximal
- RPL37: ENCODE-proximal
- RPS19: ENCODE-proximal
- RPS3: ENCODE-proximal
- RPS3A: ENCODE-proximal
- RPS6: ENCODE-proximal
- RPS7 (ribosomal protein S7): ENCODE-proximal
- RTF2: ENCODE-proximal
- SART1: ENCODE-proximal
- SASS6: ENCODE-proximal
- SBNO2: DoRothEA, ENCODE-proximal, HOCOMOCO, JASPAR, ReMap
- SCNM1: ENCODE-proximal
- SCYL3: ENCODE-proximal
- SDF2L1: ENCODE-proximal
- SDF4: ENCODE-proximal
- SDHAF2: ENCODE-proximal
- SEC31A: ENCODE-proximal
- SETD4: ENCODE-proximal
- SF3A3: ENCODE-proximal
- SF3B2: ENCODE-proximal
- SF3B5: ENCODE-proximal
- SF3B6: ENCODE-proximal
- SHKBP1: ENCODE-proximal
- SKIC2: ENCODE-proximal
- SLC25A1: ENCODE-proximal
- SLC25A32: ENCODE-proximal
- SLC35A3 (solute carrier family 35 member A3): ENCODE-proximal
- SLC35A5: ENCODE-proximal
- SLC35B3: ENCODE-proximal
- SLC35B4: ENCODE-proximal
- SLC35F5: ENCODE-proximal
- SLC38A10: DoRothEA, ENCODE-proximal, ReMap
- SMCR8: ENCODE-proximal
- SNAP29: ENCODE-proximal
- SNRPB2: ENCODE-proximal
- SPATA33: ENCODE-proximal
- SPG21: ENCODE-proximal
- SPHK2 (sphingosine kinase 2): ENCODE-proximal
- SPRTN: ENCODE-proximal
- SSR3: ENCODE-proximal
- STAM2: ENCODE-proximal
- STK4: ENCODE-proximal
- STXBP2 (syntaxin binding protein 2): ENCODE-proximal
- STYXL1: ENCODE-proximal
- SUDS3: ENCODE-proximal
- SUPT3H: ENCODE-proximal
- SYF2: ENCODE-proximal
- SYNJ1 (synaptojanin 1): ENCODE-proximal
- SZRD1: ENCODE-proximal
- TAF12 (TATA-box binding protein associated factor 12): ENCODE-proximal
- TANGO2: ENCODE-proximal
- TBP: ENCODE-proximal
- TEK: CollecTRI, DoRothEA, ExTRI, TRRUST; PMID 11157678, 16352813, 19674970
- TEPSIN: ENCODE-proximal
- TFIP11 (tuftelin interacting protein 11): ENCODE-proximal
- TLR9: CollecTRI, DoRothEA, ExTRI, NTNU.Curated, TRRUST; PMID 15294971
- TM9SF1: ENCODE-proximal
- TMBIM4: ENCODE-proximal
- TMEM186 (transmembrane protein 186): ENCODE-proximal
- TMEM208: ENCODE-proximal
- TMEM222: ENCODE-proximal
- TMEM248: ENCODE-proximal
- TMEM94: ENCODE-proximal
- TNPO3: ENCODE-proximal
- TOP3A: ENCODE-proximal
- TOP3B: ENCODE-proximal
- TOR1A: ENCODE-proximal
- TPM1: ENCODE-proximal
- TRADD: ENCODE-proximal
- TRAPPC10 (trafficking protein particle complex subunit 10): ENCODE-proximal
- TRMT13: ENCODE-proximal
- TRMT2A: ENCODE-proximal
- TRNT1 (tRNA nucleotidyl transferase 1): ENCODE-proximal
- TRUB1: ENCODE-proximal
- TSPOAP1: ENCODE-proximal
- TSR3: ENCODE-proximal
- TTC14: ENCODE-proximal
- TTC16: ENCODE-proximal
- TTF1: ENCODE-proximal
- TVP23B: ENCODE-proximal
- UBE2L3: ENCODE-proximal
- UFD1: ENCODE-proximal
- UGGT1: ENCODE-proximal
- ULK4: ENCODE-proximal
- UNC45A: ENCODE-proximal
- USE1: ENCODE-proximal
- USP20: ENCODE-proximal
- USP36: ENCODE-proximal
- USPL1: ENCODE-proximal
- VCPIP1: ENCODE-proximal
- VPS13B: ENCODE-proximal
- VPS16 (VPS16 core subunit of CORVET and HOPS complexes): ENCODE-proximal
- VPS33A: ENCODE-proximal
- VPS41: ENCODE-proximal
- VPS4B: ENCODE-proximal
- VPS51: ENCODE-proximal
- VPS53 (VPS53 subunit of GARP complex): ENCODE-proximal
- VTI1A: ENCODE-proximal
- WASHC2C: ENCODE-proximal
- WBP1L: ENCODE-proximal
- WDR1: ENCODE-proximal
- WDR24 (WD repeat domain 24): ENCODE-proximal
- WFDC3: ENCODE-proximal
- WIPF2: ENCODE-proximal
- WWP2: ENCODE-proximal
- XPOT: ENCODE-proximal
- YDJC: ENCODE-proximal
- YTHDF2: ENCODE-proximal
- ZBTB17: ENCODE-proximal
- ZBTB24 (zinc finger and BTB domain containing 24): ENCODE-proximal
- ZC3H10: ENCODE-proximal
- ZDHHC6: ENCODE-proximal
- ZFPL1: ENCODE-proximal
- ZKSCAN1: ENCODE-proximal
- ZNF140: ENCODE-proximal
- ZNF160: ENCODE-proximal
- ZNF169 (zinc finger protein 169): ENCODE-proximal
- ZNF180: ENCODE-proximal
- ZNF277: ENCODE-proximal
- ZNF302 (zinc finger protein 302): ENCODE-proximal
- ZNF317: ENCODE-proximal
- ZNF321P (zinc finger protein 321, pseudogene): ENCODE-proximal
- ZNF384: ENCODE-proximal
- ZNF398: ENCODE-proximal
- ZNF408: ENCODE-proximal
- ZNF425: ENCODE-proximal
- ZNF468: ENCODE-proximal
- ZNF595: ENCODE-proximal
- ZNF611: ENCODE-proximal
- ZNF701: ENCODE-proximal
- ZNF718: ENCODE-proximal
- ZNF765: ENCODE-proximal
- ZNF766 (zinc finger protein 766): ENCODE-proximal
- ZNF787: ENCODE-proximal
- ZNF845: ENCODE-proximal
